Organism: Escherichia coli K-12
Assembly: heterotetramer

Components:
1. ATP (CHEBI:15422)
2. umuC (Protein UmuC, UniProt P04152), 1 copy
3. recA (Protein RecA, UniProt P0A7G6), 1 copy
4. umuD processed chain (Protein UmuD, UniProt P0AG11-PRO_0000027305), 2 copies

EC: 2.7.7.7
Evidence: physical interaction evidence used in manual assertion (ECO:0000353); intact:EBI-15793853
References: PMID 19606142

Complex: DNA polymerase V mutasome complex
Complex Portal accession: CPX-5544
Also called: UmuD'2C-RecA-ATP complex

Low fidelity DNA polymerase required for mutagenic SOS DNA repair, replicating DNA across the lesions. Y-family DNA polymerases, such as umuC, have more open active sites and thus can more easily accommodate bulky DNA lesions and lack the 3'-5' exonucleolytic proofreading activity typical of high-fidelity DNA polymerases.

Properties: A RecA nucleoprotein filament transfers a single RecA-ATP stoichiometrically from its DNA 3'-end to free pol V (UmuD'2C) to form the active mutasome.

Gene Ontology: DNA-directed DNA polymerase activity (GO:0003887); single-stranded DNA binding (GO:0003697); SOS response (GO:0009432); translesion synthesis (GO:0019985); DNA polymerase V complex (GO:0009355)